Pathway figure: Proposed model of NO-mediated EBR regulation of cucumber tolerance to alkaline stress
Paper: Nitric Oxide Functions as a Key Mediator in Brassinosteroid-Enhanced Alkaline Tolerance in Cucumber. Wenjing Nie, et al. Plants (Basel). 2025 Nov;14(21). PMC12608592, F10

Caption: Proposed model of NO-mediated EBR regulation of cucumber tolerance to alkaline stress. NaHCO3 stress induces sodium toxicity, oxidative imbalance, high-pH stress, and water stress, thereby inhibiting cucumber growth. Exogenous EBR enhances stress tolerance by relying on NO as a downstream signaling molecule to coordinate multiple defense pathways. EBR-induced NO signaling promotes organic acid accumulation to buffer cellular pH and alleviate high-pH stress; enhances aquaporin expression to relieve water stress; activates the SOS pathway together with H+-ATPase and H+-PPase activities to facilitate sodium efflux and vacuolar compartmentalization; and stimulates the antioxidant system, including antioxidant enzymes and the ascorbate–glutathione cycle, to reduce reactive oxygen species accumulation and oxidative damage. These coordinated effects collectively mitigate growth inhibition in cucumber seedlings exposed to sodium bicarbonate stress (The yellow boxes represent the types of physiological damage caused by alkaline stress; the red boxes indicate factors upregulated by exogenous NO and EBR; and the green boxes indicate factors downregulated by NO and EBR)
